Reaction: acetyl-CoA (MNXM1104266) + 3-dodecanoyl-4-(3-methylbutanoyl)sucrose (MNXM683058) = 3'-acetyl-3-dodecanoyl-4-(3-methylbutanoyl)sucrose (MNXM683039) + CoA (MNXM727276)
Mass and charge balanced.
Compounds:
- acetyl-CoA (MNXM1104266; chebi:57288), C23H34N7O17P3S, charge -4, SMILES CC(=O)SCCNC(=O)CCNC(=O)[C@H](O)C(C)(C)COP(=O)([O-])OP(=O)([O-])OC[C@H]1O[C@@H](N2C=NC3=C2N=CN=C3N)[C@H](O)[C@@H]1OP(=O)([O-])[O-]
- 3-dodecanoyl-4-(3-methylbutanoyl)sucrose (MNXM683058; metacycM:CPD-19027), C29H52O13, charge 0, SMILES CCCCCCCCCCCC(=O)O[C@@H]1[C@@H](O)[C@@H](O[C@]2(CO)O[C@H](CO)[C@@H](O)[C@@H]2O)O[C@H](CO)[C@H]1OC(=O)CC(C)C
- 3'-acetyl-3-dodecanoyl-4-(3-methylbutanoyl)sucrose (MNXM683039; metacycM:CPD-19130), C31H54O14, charge 0, SMILES CCCCCCCCCCCC(=O)O[C@@H]1[C@@H](O)[C@@H](O[C@]2(CO)O[C@H](CO)[C@@H](O)[C@@H]2OC(C)=O)O[C@H](CO)[C@H]1OC(=O)CC(C)C
- CoA (MNXM727276; chebi:57287), C21H32N7O16P3S, charge -4, SMILES CC(C)(COP(=O)([O-])OP(=O)([O-])OC[C@H]1O[C@@H](N2C=NC3=C2N=CN=C3N)[C@H](O)[C@@H]1OP(=O)([O-])[O-])[C@@H](O)C(=O)NCCC(=O)NCCS

The same reaction in each source database:
- MetaCyc: 3-dodecanoyl-4-(3-methylbutanoyl)sucrose + acetyl-CoA => 3'-acetyl-3-dodecanoyl-4-(3-methylbutanoyl)sucrose + coenzyme A

Names: sucrose 3-lauroyl-4-isovaleroyl-3'-acetyltransferase
EC numbers: 2.3.1
Source identifiers: MetaCyc RXN18C3-47
MetaNetX MNXR165314
